Aminoacylase-1 (gene ACY1, UniProt Q03154, HMDBP00554, locus 3p21.1); also called ACY-1, N-acyl-L-amino-acid amidohydrolase

Organism: Homo sapiens
EC: 3.5.1.14
Location: Cytoplasm
General function: Involved in metallopeptidase activity
Specific function: Involved in the hydrolysis of N-acylated or N-acetylated amino acids (except L-aspartate).
Domains: Peptidase_M20 (PF01546), M20_dimer (PF07687)

Reactions
An N-acyl-L-amino acid + Water = a carboxylate + an L-amino acid (experimental data)
reaction R00669 (experimental data)

Associated metabolites
Ornithine; N2-Acetylornithine; Acetic acid; Water; Tridecanoic acid; Myristic acid; Palmitic acid; Heptadecanoyl CoA; Stearic acid; Arachidonic acid; Arachidic acid; Heptadecanoic acid; Pentadecanoic acid; N-Acetylglutamine; L-Aspartic acid (PMID 17139284, 17016423, 1284246)

Pathways
2-Oxocarboxylic acid metabolism (map01210); Arginine and proline metabolism (map00330)

Gene Ontology
Biological process: cellular amino acid metabolic process; proteolysis
Cellular component: cytosol
Component: cell part; intracellular part; cytoplasm
Function: aminoacylase activity; binding; catalytic activity; hydrolase activity; hydrolase activity, acting on carbon-nitrogen (but not peptide) bonds; protein binding; hydrolase activity, acting on carbon-nitrogen (but not peptide) bonds, in linear amides; peptidase activity; peptidase activity, acting on l-amino acid peptides; metallopeptidase activity
Molecular function: metal ion binding; metallopeptidase activity; aminoacylase activity
Process: protein metabolic process; macromolecule metabolic process; cellular amino acid metabolic process; cellular amino acid and derivative metabolic process; metabolic process; proteolysis; cellular metabolic process

References
PMID 15489334, PMID 16959974, PMID 8357837, PMID 8394326, PMID 16274666, PMID 16465618, PMID 17562838